checkpoint
Organism: Homo sapiens
Source: ICELLNET, functional category of intercellular communication
Parent category: receptor

Members (26):
CD226, CD27, CD28, CD40, CD80, CD96, CTLA4, HAVCR2, ICOS, KIR2DL1, KIR2DL2, KIR2DL3, KIR2DL4, KIR3DL1, KIR3DL2, KIR3DL3, LAG3, NCR3, PDCD1, PVRIG, TIGIT, TMIGD2, TNFRSF14, TNFRSF18, TNFRSF4, TNFRSF9